Compound: (+)-Bebeerine
KEGG compound C09352
Also called: Bebeerine

[Properties]
  Formula: C36H38N2O6
  Exact mass: 594.2730
  Mol weight: 594.69

[Classification]
  Phytochemical compounds > Alkaloids > Alkaloids derived from tyrosine > Isoquinoline alkaloids

[Cross-references]
  CAS: 477-60-1
  PubChem: 11543
  KNApSAcK: C00001816
  NIKKAJI: J6.137I
